brassinolide biosynthesis II

Source: MetaCyc pathway diagram

Processes:
1. campesterol => campest-4-en-3β-ol
   catalysed by: Δ5-Δ4-isomerase
2. NAD+ + campest-4-en-3β-ol => NADH + campest-4-en-3-one + H+
   catalysed by: 3β-hydroxysteroid dehydrogenase
3. campest-4-en-3-one + NADPH + H+ => (5α)-campestan-3-one + NADP+
   catalysed by: DET2
4. A(H2) + (5α)-campestan-3-one => A + campestanol
5. NADPH + H+ + campestanol + O2 => NADP+ + 6-deoxocathasterone + H2O
   catalysed by: DWF4
6. NADPH + O2 + (5α)-campestan-3-one + H+ => H2O + (22S,24R)-22-hydroxy-5α-ergostan-3-one + NADP+
   catalysed by: DWF4
7. campest-4-en-3-one + NADPH + H+ + O2 => (22α)-hydroxy-campest-4-en-3-one + H2O + NADP+
   catalysed by: DWF4
8. NADPH + H+ + (22α)-hydroxy-campest-4-en-3-one => NADP+ + (22S,24R)-22-hydroxy-5α-ergostan-3-one
   catalysed by: DET2
9. (22S,24R)-22-hydroxy-5α-ergostan-3-one + A(H2) => 6-deoxocathasterone + A
10. 6-deoxocathasterone + A(H2) + O2 => H2O + A + 6-deoxoteasterone
   catalysed by: CPD
11. O2 + (22S,24R)-22-hydroxy-5α-ergostan-3-one + H+ + NADPH => 3-dehydro-6-deoxoteasterone + NADP+ + H2O
   catalysed by: CYP90D1; CYP90C1
12. A(H2) + (22R,23R)-22,23-dihydroxy-campest-4-en-3-one => A + 3-dehydro-6-deoxoteasterone
13. A(H2) + 3-dehydro-6-deoxoteasterone => A + 6-deoxoteasterone
14. 3-dehydro-6-deoxoteasterone + A(H2) => A + 6-deoxotyphasterol
15. (22S,24R)-22-hydroxy-5α-ergostan-3-one + A(H2) => A + 3-epi-6-deoxocathasterone
16. (22R,23R)-22,23-dihydroxy-campest-4-en-3-one + A(H2) => (22R,23R)-22,23-dihydroxycampesterol + A
17. H+ + campesterol + NADPH + O2 => (22α)-hydroxy-campesterol + NADP+ + H2O
   catalysed by: DWF4
18. A + (22α)-hydroxy-campesterol => (22α)-hydroxy-campest-4-en-3-one + A(H2)
   catalysed by: 3β-hydroxysteroid dehydrogenase/Δ5-Δ4-isomerase
19. H+ + NADPH + (22α)-hydroxy-campest-4-en-3-one + O2 => H2O + (22R,23R)-22,23-dihydroxy-campest-4-en-3-one + NADP+
   catalysed by: CYP90C1; CYP90D1
20. O2 + NADPH + H+ + 3-epi-6-deoxocathasterone => NADP+ + H2O + 6-deoxotyphasterol
   catalysed by: CYP90D1; CYP90C1
21. H+ + NADPH + (22α)-hydroxy-campesterol + O2 => NADP+ + (22R,23R)-22,23-dihydroxycampesterol + H2O
   catalysed by: CYP90C1; CYP90D1

Identifier: PWY-2582
